Organism: Homo sapiens
Source: HPMR, subsubclass

Members (4):
NECTIN1, NECTIN2, NECTIN3, NECTIN4

Category: Nectin